GGH (Homo sapiens): relations recorded in Comparative Toxicogenomics Database
Pathway Commons computed the links between genes from records about chemicals. Many just mean that two genes share a chemical or a treatment in the cited papers.

GGH has its state changed by AQP7 [PMID 11972053, 32406909]; AQP9 [PMID 11972053, 19341753, 32406909]; AS3MT [PMID 28537708, 32406909]; CTSL [PMID 23968587, 32406909]; FLOT1 [PMID 22669515, 25895662]; FLOT2 [PMID 22669515, 25895662]; GSTO1 [PMID 16930657, 32406909]; OGA; PNP [PMID 12928150, 19248796, 32406909]; SLCO1B1 [PMID 16479312, 32406909].
GGH is affected by 17beta-estradiol [PMID 16474171, 19167446, 19619570]; 2,2',4,4'-Tetrabromodiphenyl ether [PMID 31675489]; 2,3,7,8-tetrachlorodibenzodioxine [PMID 19619570, 20106945, 21632981]; 2,4,6-tribromophenol [PMID 31675489]; 2,4-dibromophenyl 2,4,6-tribromophenyl ether [PMID 31675489]; 2-methylcholine [PMID 21179406]; 3,3',5,5'-tetrabromobisphenol A [PMID 31675489]; 4,4'-sulfonyldiphenol [PMID 34186270]; Arsenic Trioxide [PMID 25258189]; Bisphenol B [PMID 34186270]; Enterolactone [PMID 19167446]; N(alpha)-methyl-L-tryptophan [PMID 31054353]; Resveratrol [PMID 19167446]; arsenite(3-) [PMID 32406909]; azathioprine [PMID 22623647]; benzo[a]pyrene [PMID 17879257]; bisphenol A [PMID 16474171, 21786754, 25181051, 29275510, 30816183, 30903817 and 5 more]; bisphenol F [PMID 34186270]; calcitriol [PMID 21592394]; cisplatin [PMID 27594783]; copper(II) sulfate [PMID 19549813]; coumestrol [PMID 19167446]; cyclosporin A [PMID 20106945, 25562108]; decabromodiphenyl ether [PMID 31675489]; dicrotophos [PMID 28302478].
GGH is affected by diethylstilbestrol [PMID 36621641]; enzyme inhibitor [PMID 23301498]; folic acid [PMID 17311948, 18499665]; genistein [PMID 16474171]; hydrogen peroxide [PMID 21179406]; ivermectin [PMID 32959892]; methotrexate [PMID 23897011]; methylmercury chloride [PMID 28001369]; paracetamol [PMID 22230336, 33387578]; perfluorobutanesulfonic acid [PMID 33772556]; perfluorononanoic acid [PMID 32588087]; perfluorooctane-1-sulfonic acid [PMID 18692542, 27153767, 33772556]; perfluorooctanoic acid [PMID 33772556]; phenobarbital [PMID 19159669]; picoxystrobin [PMID 33512557]; polychlorobiphenyl [PMID 16474171]; ribonucleotide; rotenone [PMID 33512557]; silicon dioxide [PMID 25895662]; sunitinib [PMID 31533062]; testosterone [PMID 21592394]; tetrahydropalmatine [PMID 20109541]; tris(2-butoxyethyl) phosphate [PMID 29024780]; tunicamycin [PMID 22378314]; valproic acid [PMID 23179753, 25979313, 27188386].
GGH is affected by vorinostat [PMID 27188386].
GGH is in a complex with G3BP1.